Reaction: H+ + NADPH + 1-O-Hexadecyl glycerone phosphate <-> NADP+ + 1-O-Hexadecyl-sn-glycerol 3-phosphate (SABIO-RK)

Cavia porcellus: acylglycerone-phosphate reductase (EC 1.1.1.101). Source: Subcellular distribution and properties of acyl/alkyl dihydroxyacetone phosphate reductase in rodent livers (PMID 3954368).
  - NADPH + 1-O-Hexadecyl glycerone phosphate + H+ => 1-O-Hexadecyl-sn-glycerol 3-phosphate + NADP+; tissue liver; rate law Michaelis-Menten; pH 6.5, 37 °C; concentration(1-O-Hexadecyl glycerone phosphate) 0.00017 M, Km(NADPH) 8e-05 M, Vmax 4.033e-06 mol s^-1 g^-1
  - H+ + NADPH + 1-O-Hexadecyl glycerone phosphate => NADP+ + 1-O-Hexadecyl-sn-glycerol 3-phosphate; tissue liver; rate law Michaelis-Menten; pH 6.5, 37 °C; concentration(1-O-Hexadecyl glycerone phosphate) 0.00017 M, Vmax 3.967e-07 mol s^-1 g^-1, Km(NADPH) 2e-05 M
  - NADPH + 1-O-Hexadecyl glycerone phosphate + H+ => 1-O-Hexadecyl-sn-glycerol 3-phosphate + NADP+; tissue liver; rate law Competitive product inhibition; pH 6.5, 37 °C; Vmax 4.033e-06 mol s^-1 g^-1, concentration(1-O-Hexadecyl glycerone phosphate) 0.00017 M, concentration(NADP+) 0.0001 M, Km(NADPH) 0.00013 M, Ki(NADP+) 2.1e-06 M
  - H+ + NADPH + 1-O-Hexadecyl glycerone phosphate => NADP+ + 1-O-Hexadecyl-sn-glycerol 3-phosphate; tissue liver; rate law Competitive product inhibition; pH 6.5, 37 °C; Ki(NADP+) 1.8e-06 M, concentration(1-O-Hexadecyl glycerone phosphate) 0.00017 M, Vmax 3.967e-07 mol s^-1 g^-1, Km(NADPH) 7e-05 M, concentration(NADP+) 0.0001 M
  - H+ + NADPH + 1-O-Hexadecyl glycerone phosphate => 1-O-Hexadecyl-sn-glycerol 3-phosphate + NADP+; tissue liver; rate law Michaelis-Menten; pH 6.5, 37 °C; Vmax 3.933e-06 mol s^-1 g^-1, concentration(NADPH) 6.6e-05 M, Km(1-O-Hexadecyl glycerone phosphate) 5e-05 M
  - H+ + 1-O-Hexadecyl glycerone phosphate + NADPH => 1-O-Hexadecyl-sn-glycerol 3-phosphate + NADP+; tissue liver; rate law Michaelis-Menten; pH 6.5, 37 °C; Vmax 3.3e-07 mol s^-1 g^-1, Km(1-O-Hexadecyl glycerone phosphate) 0 to 1e-05 M, concentration(NADPH) 6.6e-05 M
Cavia porcellus: acylglycerone-phosphate reductase (EC 1.1.1.101). Source: Enzymatic reduction of alkyl and acyl derivatives of dihydroxyacetone phosphate by reduced pyridine nucleotides (PMID 4403490).
  - H+ + NADPH + 1-O-Hexadecyl glycerone phosphate => 1-O-Hexadecyl-sn-glycerol 3-phosphate + NADP+; tissue liver; rate law Michaelis-Menten; pH 7.4, 37 °C; concentration(1-O-Hexadecyl glycerone phosphate) 0.05 M, Km(NADPH) 5e-05 M, Vmax 5.5e-07 mol s^-1 g^-1
Mus musculus: acylglycerone-phosphate reductase (EC 1.1.1.101). Source: Enzymatic reduction of alkyl and acyl derivatives of dihydroxyacetone phosphate by reduced pyridine nucleotides (PMID 4403490).
  - H+ + 1-O-Hexadecyl glycerone phosphate + NADPH => 1-O-Hexadecyl-sn-glycerol 3-phosphate + NADP+; tissue Ehrlich ascites tumor cell; rate law Michaelis-Menten; pH 7.4, 37 °C; Vmax 4.5e-07 mol s^-1 g^-1, concentration(NADPH) 1e-05 to 5e-05 M, Km(NADPH) 1e-05 M, concentration(1-O-Hexadecyl glycerone phosphate) 0.1 M
Rattus norvegicus: acylglycerone-phosphate reductase (EC 1.1.1.101). Source: Enzymatic reduction of alkyl and acyl derivatives of dihydroxyacetone phosphate by reduced pyridine nucleotides (PMID 4403490).
  - NADPH + H+ + 1-O-Hexadecyl glycerone phosphate => 1-O-Hexadecyl-sn-glycerol 3-phosphate + NADP+; tissue brain; rate law Michaelis-Menten; pH 7.4, 37 °C; Vmax 7.5e-08 mol s^-1 g^-1, concentration(1-O-Hexadecyl glycerone phosphate) 0.1 M, Km(NADPH) 5e-06 M, concentration(NADPH) 1e-05 to 5e-05 M